Olfr620 (MGI:MGI:3030454)
Organism: Mus musculus
Type: Gene Ontology causal activity model

Annotated activities:
- Or51v14 acts causally upstream of or within G protein-coupled receptor signaling pathway [sequence alignment: PMID 14611657]
- Or51v14 acts causally upstream of or within sensory perception of smell [sequence alignment: PMID 14611657]
- Or51v14 has olfactory receptor activity [sequence alignment: PMID 14611657]
Other statements:
- Or51v14 (located in membrane) [sequence alignment: PMID 14611657]